Candidate Homo sapiens genes, from OCR of the figure and alias matching: IGF1, IRS1, IRS2, MPC2, MPC1, TSC2, TSC1, CTNNB1, MTOR

Caption: mTOR is pivotal in regulating a balance between proliferation and differentiation. Human islets (left panel), display a high level of insulin signaling pathway resistance due to chronic mTOR activation. This results in negative feedback, IRS-1/2 degradation and the inability of Akt to inhibit GSK-3 and engage the Wnt/β-catenin pathway. To enhance human β-cell proliferation, pharmacologic inhibition of GSK-3, in combination with mTOR-mediated β-catenin nuclear translocation is required. To shift this balance in favor of maintaining β-cell differentiation (right panel), GSK-3 inhibitors are removed and islets are treated with the PPARγ sparing TZD, MSDC-0160 that enhances AMPK activity, downregulates mTOR/S6K1-dependent negative feedback and restores the insulin-signaling pathway. Activation of Akt by insulin/IGF-1 results in increases in differentiation markers, insulin, pdx-1, nkx6.1 and nkx2.2, promotes β-cell survival and restores insulin content. Downregulation of mTOR also prevents β-catenin translocation to the nucleus, blocking DNA synthesis. Thus, DNA synthesis and differentiation do not occur simultaneously. MSDC-0160 may produce a unique modulation of nutrient sensors that give rise to signals that cause β-cells to leave the cell cycle and differentiate (right panel). The cycling of proliferation, followed by treatment with MSDC-0160 to allow restoration of insulin content, may maintain a balance between regenerative processes and preservation of the β-cell phenotype. Dotted line indicates reduced signaling levels.
Paper: Novel Insulin Sensitizer Modulates Nutrient Sensing Pathways and Maintains β-Cell Phenotype in Human Islets. Nidhi Rohatgi, et al. PLoS One. 2013;8(5):e62012. PMC3641131, F6
Pathway figure: Novel Insulin Sensitizer Modulates Nutrient Sensing Pathways and Maintains Beta-Cell Phenotype in Human Islets
